Increase in inflammation leads to Increase, Insulin resistance
Key event relationship 3177, AOP-Wiki
Upstream event: Increase in inflammation
Downstream event: Increase, Insulin resistance

Part of:
- ERa inactivation alters AT expansion and functions and leads to insulin resistance and metabolically unhealthy obesity (AOP 493)